Pathway: ubiquinone biosynthesis
Organism: Candida tropicalis (strain ATCC MYA-3404 / T1) (Yeast)

Class: Cofactor biosynthesis

Member: Ubiquinone biosynthesis protein COQ4, mitochondrial, gene COQ4, UniProt C5MFD6, EC 4.1.1.130
  a 4-hydroxy-3-methoxy-5-(all-trans-polyprenyl)benzoate + H(+) = a 2-methoxy-6-(all-trans-polyprenyl)phenol + CO2 [RHEA:81179]
  Cofactors: Zn(2+)
  Location: Mitochondrion inner membrane; Peripheral membrane protein; Matrix side
  Evidence for the pathway: by sequence model
